Pathway figure: Myricetin activates the Caspase-3/GSDME pathway via ER stress induction of pyroptosis in lung cancer cells
Paper: Myricetin activates the Caspase-3/GSDME pathway via ER stress induction of pyroptosis in lung cancer cells. Jicheng Han, et al. Front Pharmacol. 2022;13:959938. PMC9458876, F8

Caption: Model of myricetin activation of caspase-3/GSDME induced pyroptosis in lung cancer.
